A KEGG ortholog group

This ortholog is abasic site processing protein HMCES.
KEGG ortholog K28434
Symbol: HMCES

Genes in model organisms
  Homo sapiens (human): HMCES
  Drosophila melanogaster (fruit fly): CG11986
  Arabidopsis thaliana (thale cress): AT2G26470
  Rattus norvegicus (rat): Hmces
  Oryza sativa japonica (Japanese rice): 4341015
